HIST2H2AC: innate immunity interactions
Curated in InnateDB. Organism: Homo sapiens.

Deubiquitination reaction involving MYSM1 and HIST2H2AC (deubiquitination reaction; MYSM1 as enzyme, HIST2H2AC as enzyme target). enzymatic study, epithelial cell, embryonic kidney cell line, PMID 17707232
HIST1H1B interacts with HIST2H2AC (physical association). anti tag coimmunoprecipitation, epithelial cell, embryonic kidney cell line, PMID 17707232
KLK3 interacts with HIST2H2AC (physical association; KLK3 dna). chromatin immunoprecipitation assay, epithelial cell, prostate cancer cell line, PMID 17707232
MYSM1 interacts with HIST2H2AC (physical association). anti tag coimmunoprecipitation, epithelial cell, embryonic kidney cell line, PMID 17707232; affinity chromatography technology, PMID 17707232